Ddi1 mouse PMID:33092996
Organism: Mus musculus
Type: Gene Ontology causal activity model

Activities:
1. activity of Ddi1 [direct assay: PMID 33092996]
   occurs in: testis [PMID 33092996]

Gene products: Ddi1